N-(4-(N-(3-methoxypyrazin-2-yl)sulfamoyl)phenyl)-3-(5-nitrothiophene-2-yl)acrylamide
Homo sapiens, Comparative Toxicogenomics Database, MeSH C570695

Interactions in context:
- N-(4-(N-(3-methoxypyrazin-2-yl)sulfamoyl)phenyl)-3-(5-nitrothiophene-2-yl)acrylamide inhibits the reaction [Mustard Gas results in increased secretion of IL6 protein] (PMID 30391637)

Effects on cell and tissue processes:
- N-(4-(N-(3-methoxypyrazin-2-yl)sulfamoyl)phenyl)-3-(5-nitrothiophene-2-yl)acrylamide inhibits the reaction [Mustard Gas results in increased apoptotic process], in Keratinocytes, Cell Line, Transformed (PMID 30391637)
- N-(4-(N-(3-methoxypyrazin-2-yl)sulfamoyl)phenyl)-3-(5-nitrothiophene-2-yl)acrylamide inhibits the reaction [Phenylpropanolamine affects regulation of ATP metabolic process], in Neural Stem Cells, Cell Line, Tumor (PMID 27756839)
- N-(4-(N-(3-methoxypyrazin-2-yl)sulfamoyl)phenyl)-3-(5-nitrothiophene-2-yl)acrylamide inhibits the reaction [[Phenylpropanolamine affects regulation of ATP metabolic process] which results in decreased abundance of Adenosine Triphosphate], in Neural Stem Cells, Cell Line, Tumor (PMID 27756839)
